Organism: Bos taurus
Type: enzyme
General function: Involved in cobalamin binding

Associated metabolites
Cobalamin

Protein: Transcobalamin II (gene TCN2, UniProt Q58CU1, BMDBP02676)